Ortholog: thyrotrophic embryonic factor
KEGG ortholog K09058
Symbol: TEF

## Functional classification
KEGG Orthology (KO) > Brite Hierarchies > Protein families: genetic information processing > Transcription factors
Transcription factors > Eukaryotic type > Basic leucine zipper (bZIP) > bZIP/PAR

## Genes in model organisms
Homo sapiens (human): TEF
Mus musculus (house mouse): Tef
Rattus norvegicus (rat): Tef
Danio rerio (zebrafish): tefa, tefb

## References
Burch JB and Davis DL. Alternative promoter usage and splicing options result in the differential expression of mRNAs encoding four isoforms of chicken VBP, a member of the PAR  subfamily of bZIP transcription factors. Nucleic Acids Res 22:4733-41 (1994) PMID:7984425
